AMP biosynthesis via salvage pathway in Thermus thermophilus (strain ATCC 27634 / DSM 579 / HB8)

Class: Purine metabolism

Sub-pathway: AMP from ADP
Step 1 of 1: Adenylate kinase, gene adk (TTHA1671), UniProt Q5SHQ9, EC 2.7.4.3
  AMP + ATP = 2 ADP [RHEA:12973]
  Location: Cytoplasm
  Evidence for the pathway: by sequence model
